lenabasum
Homo sapiens, Comparative Toxicogenomics Database, MeSH C471849

Lenabasum results in decreased expression of mRNA:
- IL1B (PMID 12566094)
- IL6 (PMID 18040689)

Lenabasum results in decreased secretion of protein:
- IL1B (PMID 12566094)

Lenabasum results in increased expression of mRNA:
- PTGS2 (PMID 18840450)

Interactions in context:
- lenabasum inhibits the reaction [11-(dansylamino)undecanoic acid binds to FABP1 protein] (PMID 31110286)
- lenabasum inhibits the reaction [Lipopolysaccharides results in increased secretion of IL6 protein] (PMID 18040689)
- [lenabasum results in increased expression of PTGS2 mRNA] which results in increased abundance of 15-deoxyprostaglandin J2 (PMID 18840450)
- [lenabasum results in increased expression of PTGS2 mRNA] which results in increased secretion of Arachidonic Acid (PMID 18840450)
